MVK (Mevalonate kinase, Q03426), Homo sapiens
=============================================

Lipid metabolism enzyme curated in SwissLipids (SLP:000001240). Curated reactions: 1.

1. (R)-mevalonate + ATP => (R)-5-phosphomevalonate + H+ + ADP (RHEA:17066)